CHL4 (SGD:S000002662)
GO-CAM causal activity model. Organism: Saccharomyces cerevisiae S288C.

Annotated activities:
- CHL4 acts in establishment of meiotic sister chromatid cohesion [mutant phenotype: PMID 19730685]
- CHL4 acts in protein localization to chromosome, centromeric region [mutant phenotype: PMID 16357219]
- CHL4 acts in mitotic spindle assembly checkpoint signaling [mutant phenotype: PMID 22426531]
- CHL4 acts in chromosome segregation [mutant phenotype: PMID 9339342]
- CHL4 acts in protein localization to chromosome, centromeric region (input ZIP1) [mutant phenotype: PMID 26653857]
- CHL4 acts in kinetochore assembly [mutant phenotype: PMID 12642611]
- CHL4 acts in maintenance of meiotic sister chromatid cohesion [mutant phenotype: PMID 14752166]
- CHL4 acts in establishment of mitotic sister chromatid cohesion [mutant phenotype: PMID 19730685]
- CHL4 has structural molecule activity [mutant phenotype: PMID 12642611]
Other statements:
- CHL4 (part of outer kinetochore) [direct assay: PMID 12589047]